Relations of Homo sapiens SMC5 in Comparative Toxicogenomics Database, through Pathway Commons
This database curates links between chemicals and genes. Its gene-to-gene pairs are inferred by rule, often only because both genes are linked to the same chemical, so the cited papers may not show a direct effect.

SMC5 has its expression controlled by NOG [PMID 27188386].
SMC5 has its state changed by AQP7 [PMID 11972053, 32406909]; AQP9 [PMID 11972053, 19341753, 32406909]; AS3MT [PMID 28537708, 32406909]; CTSL [PMID 23968587, 32406909]; GSTO1 [PMID 16930657, 32406909]; PNP [PMID 12928150, 19248796, 32406909]; SLCO1B1 [PMID 16479312, 32406909].
SMC5 is affected by Arsenic Trioxide [PMID 20458559]; FR900359 [PMID 37730182]; N(alpha)-methyl-L-tryptophan [PMID 31054353]; Resveratrol [PMID 23557933]; Vitamin E [PMID 19244175]; aflatoxin M1 [PMID 30928695]; all-trans-retinoic acid [PMID 15498508]; aristolochic acid A [PMID 33212167]; arsenite(3-) [PMID 32406909]; benzo[a]pyrene [PMID 21774909, 22228805, 22316170, 27901495]; benzo[a]pyrene diol epoxide I [PMID 20018196]; butanal [PMID 26079696]; caffeine [PMID 35688186]; cisplatin [PMID 27392435]; copper(II) sulfate [PMID 19549813]; coumestrol [PMID 19167446]; cyclosporin A [PMID 20106945]; dorsomorphin [PMID 27188386]; doxorubicin [PMID 29803840]; genistein [PMID 16705744]; leflunomide [PMID 28988120]; methyl methanesulfonate [PMID 23649840]; pentanal [PMID 26079696]; perfluorooctane-1-sulfonic acid [PMID 27153767]; sunitinib [PMID 31533062].
SMC5 is affected by tamibarotene [PMID 15498508]; testosterone enanthate [PMID 17440010]; trichostatin A [PMID 26272509, 27188386]; uranium atom [PMID 15672453]; valproic acid [PMID 23179753, 29154799].
SMC5 is in a complex with G3BP1.